Reaction: H2O + Xylotriose <-> beta-D-Xylose + Xylobiose (SABIO-RK)

Talaromyces emersonii: xylan 1,4-beta-xylosidase (EC 3.2.1.37).
  H2O + Xylotriose => beta-D-Xylose + Xylobiose; rate law Michaelis-Menten; recombinant; pH 4, 40 °C; concentration(Xylotriose) 0.0001 to 0.001 M, Km(Xylotriose) 0.00017 ± 5e-05 M, kcat 0.0037 ± 0.001 s^-1
Trichoderma reesei: xylan 1,4-beta-xylosidase (EC 3.2.1.37).
  Xylotriose + H2O => Xylobiose + beta-D-Xylose; rate law Michaelis-Menten; recombinant; pH 4, 40 °C; Km(Xylotriose) 0.0002 ± 1e-05 M, kcat 0.0029 ± 0.0002 s^-1, concentration(Xylotriose) 0.0001 to 0.001 M